Relations of Homo sapiens NCBP3 in Comparative Toxicogenomics Database, through Pathway Commons
Pathway Commons computed the links between genes from records about chemicals. Many just mean that two genes share a chemical or a treatment in the cited papers.

NCBP3 is affected by CGP 52608 [PMID 28238834]; FR900359 [PMID 37730182]; atrazine [PMID 22378314]; benzo[a]pyrene [PMID 27901495]; benzo[e]pyrene [PMID 30157460]; caffeine [PMID 35688186]; coumarin [PMID 35688186]; cyclosporin A [PMID 25562108]; lead(0) [PMID 28903495]; methapyrilene [PMID 30157460]; ribonucleotide; temozolomide [PMID 31758290]; valproic acid [PMID 25979313, 29154799].
NCBP3 is in a complex with RORA.